Rims3 (MGI:MGI:2443331)
Organism: Mus musculus
Type: Gene Ontology causal activity model

Annotated activities:
- Rims3 acts causally upstream of or within regulation of membrane potential [direct assay: PMID 20452978]
- Rims3 acts causally upstream of or within regulation of synaptic vesicle exocytosis [sequence orthology: PMID 20452978]
- Rims3 has transmembrane transporter binding [direct assay: PMID 20452978]